Organism: Homo sapiens
Source: CORUM
Cell line: Human embryonic kidney (HEK) cells
Purification: coimmunoprecipitation
Reference: PMID 17623778

Subunits (2):
- ARRB1 (arrestin beta 1): Beta-arrestin-1
- CYTH2 (cytohesin 2): Cytohesin-2

Complex: ARRB1-CYTH2 complex
Synonyms: ARRB1-ARNO complex
Functions: chemotaxis; ruffle assembly
